MNXR162533: 3 hydroxyacyl Coa dehydratase R 3 hydroxy 6Z dodedecenyl CoA

Reaction: 3 hydroxy 6Z dodedecenyl CoA = Trans cis dodedec 2 6 dienoyl CoA + H2O
Not balanced or not checked.

The same reaction in each source database:
- BiGG RECOAH25 (3 hydroxyacyl Coa dehydratase R 3 hydroxy 6Z dodedecenyl CoA): H2O H2O + Trans cis dodedec 2 6 dienoyl CoA = 3 hydroxy  6Z  dodedecenyl CoA
